A glycan

Properties
  Mass: 1379.2 (Asn)
  Composition: (GlcNAc)2 (Man)6 (Asn)1

Name of this glycan: (GlcNAc)2 (Man)6 (Asn)1
KEGG glycan G10676
